A compound

[Properties]
  Formula: C34H37N3O6
  Exact mass: 583.2682
  Mol weight: 583.67

[Reactions]
  3 p-Coumaroyl-CoA + Spermidine <=> this compound + 3 CoA (R08983)
  this compound <=> N1,N5,N10-Tricaffeoyl spermidine (R08984, EC 1.14.13.-)

[Pathways]
  Phenylpropanoid biosynthesis (map00940)
  Biosynthesis of secondary metabolites (map01110)

This compound is N1,N5,N10-Tricoumaroyl spermidine.
KEGG compound C18069

[Cross-references]
  PubChem: 96024287
  ChEBI: 61514
  NIKKAJI: J346.406G
